Disease: Pulmonary arterial sling
KEGG disease H02601
Also called: Vascular sling
Category: Congenital malformation

Pulmonary arterial sling (PAS) is a relatively rare congenital anomaly in which left pulmonary artery branch originates abnormally from the right pulmonary artery, eventually resulting with respiratory symptoms, due to airway obstruction. The symptoms can range from common wheezing to air trapping, recurrent pneumonia, persistent atelectasis, and dysphagia.

Classification:
  Human diseases in ICD-11 classification > 20 Developmental anomalies > Structural developmental anomalies primarily affecting one body system > Structural developmental anomalies of the circulatory system > Structural developmental anomaly of heart or great vessels > LA8B  Congenital anomaly of great arteries including arterial duct

Cross-references:
  ICD-11: LA8B.Y

References:
  Mercan I et al. Pulmonary artery sling in a symptomatic newborn. J Cardiovasc Thorac Res 13:254-257 (2021) doi:10.34172/jcvtr.2021.07
  Lee M and Landsem L. Pulmonary Artery Sling StatPearls (2023)
